Ferroptosis
Experimental Evidence on Acupuncture Targeting Ferroptosis for Neurological Function Improvement in Cerebral Stroke: A Systematic Review and Meta‐Analysis. Wenyu Zhang, et al. Brain Behav. 2025 Aug;15(8). PMC12370861, F1

Mechanism of ferroptosis. Note: Iron (Fe3+) binds to transferrin (TF) and is imported into cells via the membrane protein TFR1. It is then stored in endosomes, where it undergoes reduction to Fe2⁺ by the six‐transmembrane epithelial antigen of the prostate 3 (STEAP3). Fe2+ is transported out of endosomes by divalent metal transporter 1 (DMT1). Most Fe2+ is stored in cytosolic ferritin (composed of FTH1) and ferritin light chain (FTL), and its export is mediated by the membrane protein ferroportin 1 (FPN1). Excess Fe2+ can generate ROS via the Fenton reaction or iron‐catalyzed enzymatic pathways, and participate in the synthesis of lipoxygenases (LOXs) to catalyze the oxidation of polyunsaturated fatty acids (PUFAs), thereby inducing ferroptosis. The Xc − system imports cystine and exports glutamate. Cystine is reduced to cysteine, which is then used to produce GSH. GSH is a substrate for the synthesis of GPX4, both of which can repair cell membrane lipids. GPX4 reduces lipid hydroperoxides (L‐OOH) to lipid alcohols (L‐OH). In summary, ferroptosis results from iron overload, disruptions in the antioxidant defense system, and the excessive accumulation of lipid peroxides

Possible Homo sapiens genes, matched automatically to the figure's text: STEAP3, FTH1, FTL, ACSL4, GPX4, HEPH, LPCAT3, PLAA
Possible Mus musculus genes, matched automatically to the figure's text: Steap3, Fth1, Acsl4, Gpx4, Heph, Lpcat3, Plaa
